One subsystem of Canto-Encalada2022-FBA of simultaneous degradation of ammonia and pollutants (BioModels BIOMD0000001061), a genome-scale metabolic model of Nitrosomonas europaea: 8 reactions and 10 genes.
The model assigns no subsystems; reactions are grouped by the KEGG pathway of their KEGG reaction, so a group may be only a fragment of its pathway.

1. ATP phosphoribosyltransferase, EC 2.4.2.17
   ATP + 5-Phospho-alpha-D-ribose 1-diphosphate -> Diphosphate + 1-(5-Phosphoribosyl)-ATP  (cytosol)
   Genes: ALW85_RS04555 and ALW85_RS06675

2. Phosphoribosyl-ATP pyrophosphatase, EC 3.6.1.31
   H2O + 1-(5-Phosphoribosyl)-ATP -> H+ + Diphosphate + 1-(5-Phosphoribosyl)-AMP  (cytosol)
   Genes: ALW85_RS03360

3. Phosphoribosyl-AMP cyclohydrolase, EC 3.5.4.19
   H2O + 1-(5-Phosphoribosyl)-AMP -> 1-(5-Phosphoribosyl)-5-[(5-phosphoribosylamino)methylideneamino]imidazole-4-carboxamide  (cytosol)
   Genes: ALW85_RS03365

4. 1-(5-phosphoribosyl)-5-[(5-phosphoribosylamino)methylideneamino)imidazole-4-carboxamide isomerase, EC 5.3.1.16
   1-(5-Phosphoribosyl)-5-[(5-phosphoribosylamino)methylideneamino]imidazole-4-carboxamide <-> 5-[(5-phospho-1-deoxyribulos-1-ylamino)methylideneamino]-1-(5-phosphoribosyl)imidazole-4-carboxamide  (cytosol)
   Genes: ALW85_RS03375

5. Imidazole-glycerol-3-phosphate synthase, EC 2.4.2.-, 4.1.3.-
   L-Glutamine + 5-[(5-phospho-1-deoxyribulos-1-ylamino)methylideneamino]-1-(5-phosphoribosyl)imidazole-4-carboxamide -> 5-Amino-1-(5-Phospho-D-ribosyl)imidazole-4-carboxamide + D-erythro-1-(Imidazol-4-yl)glycerol 3-phosphate + L-Glutamate + H+  (cytosol)
   Genes: ALW85_RS03370 and ALW85_RS03380

6. Imidazoleglycerol-phosphate dehydratase, EC 4.2.1.19
   D-erythro-1-(Imidazol-4-yl)glycerol 3-phosphate -> H2O + 3-(Imidazol-4-yl)-2-oxopropyl phosphate  (cytosol)
   Genes: ALW85_RS03385

7. Histidinol-phosphate transaminase, EC 2.6.1.9
   L-Glutamate + 3-(Imidazol-4-yl)-2-oxopropyl phosphate -> 2-Oxoglutarate + L-Histidinol phosphate  (cytosol)
   Genes: ALW85_RS03390

8. Histidinol-phosphatase, EC 3.1.3.15
   H2O + L-Histidinol phosphate -> L-Histidinol + Phosphate  (cytosol)
   Genes: ALW85_RS06150

Genes: ALW85_RS04555, ALW85_RS06675, ALW85_RS06150, ALW85_RS03390, ALW85_RS03370, ALW85_RS03380, ALW85_RS03385, ALW85_RS03365, ALW85_RS03360, ALW85_RS03375

Subsystem: Histidine metabolism